Organism: Homo sapiens
Category: Drug Action

Compounds and other labels in the diagram:
Pancuronium

Pathway: Pancuronium Drug Metabolism Action Pathway (SMP0143715)